MNXR191986: 2-Hydroxybutane-1,2,3-tricarboxylate hydro-lyase

Reaction: (2R,3S)-2-methylcitrate(3-) (MNXM1108543) = 2-methyl-cis-aconitate (MNXM1792) + H2O (WATER)
Mass and charge balanced.
Compounds:
- (2R,3S)-2-methylcitrate(3-) (MNXM1108543; chebi:10860), C7H7O7, charge -3, SMILES C[C@H](C(=O)[O-])[C@](O)(CC(=O)[O-])C(=O)[O-]
- 2-methyl-cis-aconitate (MNXM1792; chebi:57872), C7H5O6, charge -3, SMILES C/C(C(=O)[O-])=C(\CC(=O)[O-])C(=O)[O-]
- H2O (WATER; mnx:WATER), H2O, charge 0, SMILES [H]O[H]
EC numbers: 4.2.1.79 (2-methylcitrate dehydratase)

The same reaction in each source database:
- SABIO-RK 4111: 2-Methylcitrate = H2O + (Z)-But-2-ene-1,2,3-tricarboxylate
- ModelSEED rxn03060 (2-Hydroxybutane-1,2,3-tricarboxylate hydro-lyase; 2-methylcitrate dehydratase; R04424): 2-Methylcitrate = H2O + cis-2-Methylaconitate
- ModelSEED rxn33487 (2-Hydroxybutane-1,2,3-tricarboxylate hydro-lyase; 2-methylcitrate dehydratase; rxn805_m): 2-Methylcitrate = H2O + cis-2-Methylaconitate
- ModelSEED rxn33489 (2-Hydroxybutane-1,2,3-tricarboxylate hydro-lyase; 2-methylcitrate dehydratase; rxn805_p): 2-Methylcitrate = H2O + cis-2-Methylaconitate
- ModelSEED rxn33491 (2-Hydroxybutane-1,2,3-tricarboxylate hydro-lyase; 2-methylcitrate dehydratase; rxn805_r): 2-Methylcitrate = H2O + cis-2-Methylaconitate
- ModelSEED rxn33492 (2-Hydroxybutane-1,2,3-tricarboxylate hydro-lyase; 2-methylcitrate dehydratase; rxn805_v): 2-Methylcitrate = H2O + cis-2-Methylaconitate
